Reaction: pyruvate (MNXM23) + NH4(+) (MNXM729302) + an alkyl thiol (MNXM96537) = S-Alkyl-L-cysteine (MNXM726964) + H2O (WATER)
Not balanced or not checked.
Compounds:
- pyruvate (MNXM23; chebi:15361), C3H3O3, charge -1, SMILES CC(=O)C(=O)[O-]
- NH4(+) (MNXM729302; chebi:28938), H4N, charge 1, SMILES [H][N+]([H])([H])[H]
- an alkyl thiol (MNXM96537; chebi:47908), H4S*, charge 0, SMILES [H]S[*]([H])([H])[H]
- S-Alkyl-L-cysteine (MNXM726964; seedM:cpd12174), C3H6NO2S*, charge 0, SMILES [*]SC[C@H]([NH3+])C(=O)[O-]
- H2O (WATER; mnx:WATER), H2O, charge 0, SMILES [H]O[H]

The same reaction in each source database:
- ModelSEED: H2O + S-Alkyl-L-cysteine = NH3 + Pyruvate + Alkyl thiol

Names: S-Alkyl-L-cysteine alkylthiol-lyase (deaminating); R02953
EC numbers: 4.4.1.6 (Transferred entry: 4.4.1.13)
Source identifiers: ModelSEED rxn06282
MetaNetX MNXR147928
